azinphos ethyl
Homo sapiens, Comparative Toxicogenomics Database, MeSH C012762

Azinphos ethyl metabolite results in decreased activity of protein:
- ACHE (PMID 33844597)

Azinphos ethyl results in decreased activity of protein:
- ACHE (PMID 33844597)

Azinphos ethyl metabolite affects the activity of protein:
- TP53 (PMID 35435491)
